Pathway figure: Mechanisms associated with EMT in PSC (figure was created in Figdraw; https://www
Paper: The pathogenesis and therapeutic management of rare pulmonary sarcomatoid carcinoma: a narrative review. Qianyi Wang, et al. Transl Lung Cancer Res. 2025 Nov 27;14(11). PMC12683482, F1
Candidate Homo sapiens genes, from OCR of the figure and alias matching: NCAM1, GRHL2, CDH1, DDR2, USP9X, MMP9, ILK, CD4

Caption: Mechanisms associated with EMT in PSC (figure was created in Figdraw; https://www.figdraw.com). Abnormal activation of ILK further activates SLUG, leading to the upregulation of fibronectin and vimentin expression. The absence of OVOL2 and GRHL2 triggers the upregulation of TWIST, ZEB, and membrane kinase DDR2 expression. The direct inhibition effect of ZEB1 and the high methylation of CDH1 promoter synergistically inhibit the expression of E-cadherin and promote the expression of vimentin. In LUSC-like PCC, NCAM1 is highly expressed and forms a signaling complex with FGFR to activate the Ras/MAPK pathway. In LUAD-like PCC, PD-L1 is highly expressed. The decreased expression of USP9X reduces the inhibition of MMP9, thereby promoting angiogenesis, reducing immune infiltration of CD4+/CD8+ T cells, and leading to a decrease in E-cadherin expression and an increase in vimentin expression. CDH1, cadherin 1; DDR2, discoidin domain receptor tyrosine kinase 2; E-cadherin, epithelial cadherin; EMT, epithelial-mesenchymal transition; FGFR, fibroblast growth factor receptor; GRHL2, grainyhead-like transcription factor 2; ILK, integrin-linked kinase; LUAD, lung adenocarcinoma; LUSC, lung squamous cell carcinoma; MMP9, matrix metallopeptidase 9; NCAM1, neural cell adhesion molecule 1; OVOL2, ovo-like zinc finger 2; PCC, pleomorphic carcinoma; PD-L1, programmed death-ligand 1; PSC, pulmonary sarcomatoid carcinoma; Ras/MAPK, rat sarcoma viral oncogene homolog/mitogen-activated protein kinase; SLUG, Snail family transcriptional repressor 2; TWIST, Twist family BHLH transcription factor; USP9X, ubiquitin-specific peptidase 9 X-linked; ZEB, zinc finger E-box binding homeobox
